Pathway figure: Mechanistic insights and multifaceted applications of autophagy as a potential therapeutic target for metabolic cardiomyopathies
Paper: Autophagy in High-Fat Diet and Streptozotocin-Induced Metabolic Cardiomyopathy: Mechanisms and Therapeutic Implications. Rong Zhou, et al. Int J Mol Sci. 2025 Feb;26(4). PMC11855906, F4
Candidate Homo sapiens genes, from OCR of the figure and alias matching: MST1, RIPK1, BCL2, NAMPT, ALDH2, PINK1, ULK1, SFRP2, STAT3, FTH1, NCOA4, SEC62, RTN3, METRNL, EIF5A

Caption: Mechanistic insights and multifaceted applications of autophagy as a potential therapeutic target for metabolic cardiomyopathies. This illustration depicts the intricate autophagy relationship, and operates through diverse pathways separately associated with non-selective and selective autophagy. Autophagy mechanisms ameliorate the positive effects of fasting and exercise on metabolic cardiomyopathy in humans. Solid lines represent confirmed mechanisms, while dotted lines represent possible mechanisms. Blue arrows are physiological paths; Dark green single-head arrows, selective and non-selective autophagy, metabolic cardiomyopathy; Light green double-head arrows, interference improvement of metabolic cardiomyopathy; Light green single-head arrows, non-selective autophagy fed back to improvement of metabolic cardiomyopathy
